Target: GNL2
Organism: Homo sapiens
Identifier: Q13823
Protein name: Nucleolar GTP-binding protein 2

Regulation collected from pathway and interaction resources:
- AR (Androgen receptor) regulates transcription of GNL2 [HTRIdb; PMID 20610535]
- Binding partners, no direction known: APP [HINT, InnateDB; PMID 21244100, 21832049]; LYAR [HINT, SPIKE; PMID 17353931, 33961781]

Intercellular roles and location: intracellular